Regulon: PEX2 regulon
Organism: Saccharomyces cerevisiae S288c
Source: YEASTRACT+
Targets: 7 genes: 0 with DNA binding evidence, 7 with expression evidence, 0 with both
Sign: positive means that the factor raises the gene's expression
Systematic name: YJL210W
Product: ubiquitin-protein ligase peroxin 2

RT-PCR - wt vs TF mutant (indirect evidence; Zaim 2005, PMID 15494396). Strain BY4743. Condition: Cells grown to midlogarithmic phase were incubated in synthetic minimal medium for 90 min at 30 .C and harvested for RNA extraction. Genes negatively regulated (6):
RNR4, RNR3, PEX2, RNR2, YLR345W, FSH3

RT-PCR - wt vs TF mutant (indirect evidence; Zaim 2005, PMID 15494396). Strain BY4743. Condition: Cells grown to midlogarithmic phase were incubated in synthetic minimal medium supplemented with 0.1% MMS for 90 min at 30 .C and harvested for RNA extraction. Genes negatively regulated (4):
RNR3, PEX2, RNR2, YLR345W

RT-PCR - wt vs TF mutant (indirect evidence; Chen 2020, PMID 32861419). Strain no info. Condition: Stationary phase cells. Genes negatively regulated (1):
BLM10

RT-PCR - wt vs TF mutant (indirect evidence; Chen 2020, PMID 32861419). Strain no info. Condition: Early log phase. Genes negatively regulated (1):
BLM10
